A0A2R8YE73
Organism: Homo sapiens
Identifier: A0A2R8YE73

Regulation collected from pathway and interaction resources:
IL2 (Interleukin-2) acts on A0A2R8YE73 [Ramilowski2015; PMID 10662798, 15265897, 8049354]
IL7 (Interleukin-7) acts on A0A2R8YE73 [Ramilowski2015; PMID 11858939, 7522165, 9010926]
IL15 (Interleukin-15) acts on A0A2R8YE73 [Ramilowski2015; PMID 1526589, 78568232]
IL21 (Interleukin-21) acts on A0A2R8YE73 [Ramilowski2015; PMID 11418623]
IL4 (Interleukin-4) acts on A0A2R8YE73 [Ramilowski2015; PMID 79183788266078]
IL9 (Interleukin-9) acts on A0A2R8YE73 [Ramilowski2015; PMID 9535918]
Signalling regulators without a cited paper, each acts on A0A2R8YE73: IL13 [Ramilowski2015]

Intercellular roles and location: receptor